Pyruvophenone (cpd17457) in ModelSEED biochemistry

formula C9H8O2, charge 0; SMILES CC(=O)C(=O)c1ccccc1; InChIKey BVQVLAIMHVDZEL-UHFFFAOYSA-N

Synonyms: 1-Phenyl-1,2-propanedione; 1-phenyl-1,2-dioxopropane; 1-phenyl-1,2-propanedione; 1-phenylpropane-1,2-dione; 3-Phenyl-2,3-propanedione; Acetyl benzoyl; Acetylbenzoyl; Benzoyl methyl ketone

KEGG C17268; MetaCyc CPD-9949; ChEBI 63552

Formed in:
- Cathinone => Pyruvophenone (rxn15956, EC 2.6.1.-)
- NADP + 2-hydroxy-1-phenyl-1-propanone <=> NADPH + H+ + Pyruvophenone (rxn42907, EC 1.1.1.320)
- NAD + (S)-phenylacetylcarbinol <=> NADH + H+ + Pyruvophenone (rxn55593)
- NAD + (R)-phenylacetylcarbinol <=> NADH + H+ + Pyruvophenone (rxn55595)
Consumed in:
- CO2 + Pyruvophenone => Pyruvate + Benzoate (rxn15955)
- L-Glutamate + Pyruvophenone <=> 2-Oxoglutarate + Cathinone (rxn59506)